MAPT (microtubule-associated protein tau)
Signalling relations curated in SPIKE. Organism: Homo sapiens.

Upstream: GSK3B inhibits (-) MAPT by phosphorylation [Balaraman 2006, PMID 16568235]
Upstream: CDK5 inhibits (-) MAPT by phosphorylation [Balaraman 2006, PMID 16568235]
Upstream: ABL1 regulates (effect not stated) MAPT by phosphorylation [Colicelli 2010, PMID 20841568] [Derkinderen 2005, PMID 16014719]
Upstream: SNCA regulates (effect not stated) MAPT. Extracted automatically from Kegg XML filespath:hsa05020
Upstream: PIN1 activates (+) MAPT. mechanism: PhosphoSer/Thr-Pro directed prolyl isomerization leads to Tau dephosphorylation by PP2A and enhanced MT binding and assembly [Zhou 2000, PMID 11090625] [Lu 1999, PMID 10391244]
Upstream: MARK2 inhibits (-) MAPT by phosphorylation [Drewes 1997, PMID 9108484]
Upstream: MARK1 inhibits (-) MAPT by phosphorylation [Drewes 1995, PMID 7706316]
Downstream: MAPT activates (+) MT assembly by physical interaction [Maccioni 1995, PMID 7480164]
Interacts with: DCTN1 [PMID 17932487]; YWHAB [PMID 10840038]; YWHAZ [PMID 10840038]; PIN1 (IP) [PMID 16713569]; PIN1P1 [PMID 16024016]; CDK5 [PMID 17078951]; SLC1A2 (IP) [PMID 19527721]; GSK3B [PMID 17078951]; STAU1 [PMID 15121898]; ATP6V0A4 [PMID 16446437]; AATF [PMID 14697667]; Microtubules [PMID 7480164]; MAPT [PMID 16446437]; MAPT [PMID 16446437]; STUB1 [PMID 16275660]; RPS6KB1 (IP) [PMID 16364302]